Pathway: oxidative phosphorylation
Organism: Neurospora crassa (strain ATCC 24698 / 74-OR23-1A / CBS 708.71 / DSM 1257 / FGSC 987)

Class: Energy metabolism

Member: Cytochrome c oxidase subunit 7, mitochondrial, gene NCU04114, UniProt Q7S7U5
  Location: Mitochondrion inner membrane; Single-pass membrane protein
  Function: Component of the cytochrome c oxidase, the last enzyme in the mitochondrial electron transport chain which drives oxidative phosphorylation. The respiratory chain contains 3 multisubunit complexes succinate dehydrogenase (complex II, CII), ubiquinol-cytochrome c oxidoreductase (cytochrome b-c1 complex, complex III, CIII) and cytochrome c oxidase (complex IV, CIV), that cooperate to transfer electrons derived from NADH and succinate to molecular oxygen, creating an electrochemical gradient over the inner membrane that drives transmembrane transport and the ATP synthase. Cytochrome c oxidase is the component of the respiratory chain that catalyzes the reduction of oxygen to water. Electrons originating from reduced cytochrome c in the intermembrane space (IMS) are transferred via the dinuclear copper A center (CU(A)) of Cox2 and heme A of Cox1 to the active site in Cox1, a binuclear center (BNC) formed by heme A3 and copper B (CU(B)). The BNC reduces molecular oxygen to 2 water molecules using 4 electrons from cytochrome c in the IMS and 4 protons from the mitochondrial matrix.
  Evidence for the pathway: by similarity
Member: Cytochrome c oxidase subunit 1, gene cox-1, UniProt P03945, EC 7.1.1.9
  4 Fe(II)-[cytochrome c] + O2 + 8 H(+)(in) => 4 Fe(III)-[cytochrome c] + 2 H2O + 4 H(+)(out) [RHEA:11436]
  Cofactors: heme, Cu cation
  Location: Mitochondrion inner membrane; Multi-pass membrane protein
  Function: Component of the cytochrome c oxidase, the last enzyme in the mitochondrial electron transport chain which drives oxidative phosphorylation. The respiratory chain contains 3 multisubunit complexes succinate dehydrogenase (complex II, CII), ubiquinol-cytochrome c oxidoreductase (cytochrome b-c1 complex, complex III, CIII) and cytochrome c oxidase (complex IV, CIV), that cooperate to transfer electrons derived from NADH and succinate to molecular oxygen, creating an electrochemical gradient over the inner membrane that drives transmembrane transport and the ATP synthase. Cytochrome c oxidase is the component of the respiratory chain that catalyzes the reduction of oxygen to water. Electrons originating from reduced cytochrome c in the intermembrane space (IMS) are transferred via the dinuclear copper A center (CU(A)) of Cox2 and heme A of Cox1 to the active site in Cox1, a binuclear center (BNC) formed by heme A3 and copper B (CU(B)). The BNC reduces molecular oxygen to 2 water molecules using 4 electrons from cytochrome c in the IMS and 4 protons from the mitochondrial matrix.
  Evidence for the pathway: by similarity
Member: Cytochrome c oxidase subunit 12, mitochondrial, gene cox-13, UniProt Q1K8U2
  Location: Mitochondrion inner membrane; Peripheral membrane protein; Intermembrane side
  Function: Component of the cytochrome c oxidase, the last enzyme in the mitochondrial electron transport chain which drives oxidative phosphorylation. The respiratory chain contains 3 multisubunit complexes succinate dehydrogenase (complex II, CII), ubiquinol-cytochrome c oxidoreductase (cytochrome b-c1 complex, complex III, CIII) and cytochrome c oxidase (complex IV, CIV), that cooperate to transfer electrons derived from NADH and succinate to molecular oxygen, creating an electrochemical gradient over the inner membrane that drives transmembrane transport and the ATP synthase. Cytochrome c oxidase is the component of the respiratory chain that catalyzes the reduction of oxygen to water. Electrons originating from reduced cytochrome c in the intermembrane space (IMS) are transferred via the dinuclear copper A center (CU(A)) of Cox2 and heme A of Cox1 to the active site in Cox1, a binuclear center (BNC) formed by heme A3 and copper B (CU(B)). The BNC reduces molecular oxygen to 2 water molecules using 4 electrons from cytochrome c in the IMS and 4 protons from the mitochondrial matrix.
  Evidence for the pathway: by similarity
Member: Cytochrome c oxidase subunit 8, mitochondrial, gene cox-15, UniProt Q1K528
  Location: Mitochondrion inner membrane; Single-pass membrane protein
  Function: Component of the cytochrome c oxidase, the last enzyme in the mitochondrial electron transport chain which drives oxidative phosphorylation. The respiratory chain contains 3 multisubunit complexes succinate dehydrogenase (complex II, CII), ubiquinol-cytochrome c oxidoreductase (cytochrome b-c1 complex, complex III, CIII) and cytochrome c oxidase (complex IV, CIV), that cooperate to transfer electrons derived from NADH and succinate to molecular oxygen, creating an electrochemical gradient over the inner membrane that drives transmembrane transport and the ATP synthase. Cytochrome c oxidase is the component of the respiratory chain that catalyzes the reduction of oxygen to water. Electrons originating from reduced cytochrome c in the intermembrane space (IMS) are transferred via the dinuclear copper A center (CU(A)) of Cox2 and heme A of Cox1 to the active site in Cox1, a binuclear center (BNC) formed by heme A3 and copper B (CU(B)). The BNC reduces molecular oxygen to 2 water molecules using 4 electrons from cytochrome c in the IMS and 4 protons from the mitochondrial matrix.
  Evidence for the pathway: by similarity
Member: Cytochrome c oxidase subunit 9, mitochondrial, gene cox-17, UniProt Q7S5M7
  Location: Mitochondrion inner membrane; Single-pass membrane protein
  Function: Component of the cytochrome c oxidase, the last enzyme in the mitochondrial electron transport chain which drives oxidative phosphorylation. The respiratory chain contains 3 multisubunit complexes succinate dehydrogenase (complex II, CII), ubiquinol-cytochrome c oxidoreductase (cytochrome b-c1 complex, complex III, CIII) and cytochrome c oxidase (complex IV, CIV), that cooperate to transfer electrons derived from NADH and succinate to molecular oxygen, creating an electrochemical gradient over the inner membrane that drives transmembrane transport and the ATP synthase. Cytochrome c oxidase is the component of the respiratory chain that catalyzes the reduction of oxygen to water. Electrons originating from reduced cytochrome c in the intermembrane space (IMS) are transferred via the dinuclear copper A center (CU(A)) of Cox2 and heme A of Cox1 to the active site in Cox1, a binuclear center (BNC) formed by heme A3 and copper B (CU(B)). The BNC reduces molecular oxygen to 2 water molecules using 4 electrons from cytochrome c in the IMS and 4 protons from the mitochondrial matrix.
  Evidence for the pathway: by similarity
Member: Cytochrome c oxidase subunit 4, mitochondrial, gene cox-4, UniProt P06809
  Location: Mitochondrion inner membrane; Peripheral membrane protein; Matrix side
  Function: Component of the cytochrome c oxidase, the last enzyme in the mitochondrial electron transport chain which drives oxidative phosphorylation. The respiratory chain contains 3 multisubunit complexes succinate dehydrogenase (complex II, CII), ubiquinol-cytochrome c oxidoreductase (cytochrome b-c1 complex, complex III, CIII) and cytochrome c oxidase (complex IV, CIV), that cooperate to transfer electrons derived from NADH and succinate to molecular oxygen, creating an electrochemical gradient over the inner membrane that drives transmembrane transport and the ATP synthase. Cytochrome c oxidase is the component of the respiratory chain that catalyzes the reduction of oxygen to water. Electrons originating from reduced cytochrome c in the intermembrane space (IMS) are transferred via the dinuclear copper A center (CU(A)) of Cox2 and heme A of Cox1 to the active site in Cox1, a binuclear center (BNC) formed by heme A3 and copper B (CU(B)). The BNC reduces molecular oxygen to 2 water molecules using 4 electrons from cytochrome c in the IMS and 4 protons from the mitochondrial matrix.
  Evidence for the pathway: by similarity
Member: Cytochrome c oxidase subunit 6, mitochondrial, gene cox-6, UniProt Q01359
  Location: Mitochondrion inner membrane; Peripheral membrane protein; Matrix side
  Function: Component of the cytochrome c oxidase, the last enzyme in the mitochondrial electron transport chain which drives oxidative phosphorylation. The respiratory chain contains 3 multisubunit complexes succinate dehydrogenase (complex II, CII), ubiquinol-cytochrome c oxidoreductase (cytochrome b-c1 complex, complex III, CIII) and cytochrome c oxidase (complex IV, CIV), that cooperate to transfer electrons derived from NADH and succinate to molecular oxygen, creating an electrochemical gradient over the inner membrane that drives transmembrane transport and the ATP synthase. Cytochrome c oxidase is the component of the respiratory chain that catalyzes the reduction of oxygen to water. Electrons originating from reduced cytochrome c in the intermembrane space (IMS) are transferred via the dinuclear copper A center (CU(A)) of Cox2 and heme A of Cox1 to the active site in Cox1, a binuclear center (BNC) formed by heme A3 and copper B (CU(B)). The BNC reduces molecular oxygen to 2 water molecules using 4 electrons from cytochrome c in the IMS and 4 protons from the mitochondrial matrix.
  Evidence for the pathway: by similarity
Member: Cytochrome c oxidase subunit 5, mitochondrial, gene cya-4, UniProt P06810
  Location: Mitochondrion inner membrane; Single-pass membrane protein
  Function: Component of the cytochrome c oxidase, the last enzyme in the mitochondrial electron transport chain which drives oxidative phosphorylation. The respiratory chain contains 3 multisubunit complexes succinate dehydrogenase (complex II, CII), ubiquinol-cytochrome c oxidoreductase (cytochrome b-c1 complex, complex III, CIII) and cytochrome c oxidase (complex IV, CIV), that cooperate to transfer electrons derived from NADH and succinate to molecular oxygen, creating an electrochemical gradient over the inner membrane that drives transmembrane transport and the ATP synthase. Cytochrome c oxidase is the component of the respiratory chain that catalyzes the reduction of oxygen to water. Electrons originating from reduced cytochrome c in the intermembrane space (IMS) are transferred via the dinuclear copper A center (CU(A)) of Cox2 and heme A of Cox1 to the active site in Cox1, a binuclear center (BNC) formed by heme A3 and copper B (CU(B)). The BNC reduces molecular oxygen to 2 water molecules using 4 electrons from cytochrome c in the IMS and 4 protons from the mitochondrial matrix.
  Evidence for the pathway: by similarity
Member: Cytochrome c oxidase subunit 13, mitochondrial, gene eat-5, UniProt V5IRD7
  Location: Mitochondrion inner membrane; Single-pass membrane protein
  Function: Component of the cytochrome c oxidase, the last enzyme in the mitochondrial electron transport chain which drives oxidative phosphorylation. The respiratory chain contains 3 multisubunit complexes succinate dehydrogenase (complex II, CII), ubiquinol-cytochrome c oxidoreductase (cytochrome b-c1 complex, complex III, CIII) and cytochrome c oxidase (complex IV, CIV), that cooperate to transfer electrons derived from NADH and succinate to molecular oxygen, creating an electrochemical gradient over the inner membrane that drives transmembrane transport and the ATP synthase. Cytochrome c oxidase is the component of the respiratory chain that catalyzes the reduction of oxygen to water. Electrons originating from reduced cytochrome c in the intermembrane space (IMS) are transferred via the dinuclear copper A center (CU(A)) of Cox2 and heme A of Cox1 to the active site in Cox1, a binuclear center (BNC) formed by heme A3 and copper B (CU(B)). The BNC reduces molecular oxygen to 2 water molecules using 4 electrons from cytochrome c in the IMS and 4 protons from the mitochondrial matrix.
  Evidence for the pathway: by similarity
